MNXR152943: Alcohol dehydrogenase (L-lactaldehyde)

Reaction: NADH + H(+) + methylglyoxal = (S)-lactaldehyde + NAD(+)
Mass and charge balanced.
Compounds:
- NADH (MNXM10; chebi:57945), C21H27N7O14P2, charge -2, SMILES NC(=O)C1=CN([C@@H]2O[C@H](COP(=O)([O-])OP(=O)([O-])OC[C@H]3O[C@@H](N4C=NC5=C4N=CN=C5N)[C@H](O)[C@@H]3O)[C@@H](O)[C@H]2O)C=CC1
- H(+) (MNXM1; mnx:PROTON), H, charge 1, SMILES [H+]
- methylglyoxal (MNXM310; chebi:17158), C3H4O2, charge 0, SMILES CC(=O)C=O
- (S)-lactaldehyde (MNXM732880; chebi:18041), C3H6O2, charge 0, SMILES C[C@H](O)C=O
- NAD(+) (MNXM8; chebi:57540), C21H26N7O14P2, charge -1, SMILES NC(=O)C1=CC=C[N+]([C@@H]2O[C@H](COP(=O)([O-])OP(=O)([O-])OC[C@H]3O[C@@H](N4C=NC5=C4N=CN=C5N)[C@H](O)[C@@H]3O)[C@@H](O)[C@H]2O)=C1
EC numbers: 1.1.1.21 (aldose reductase); 1.1.1.6 (glycerol dehydrogenase); 1.1.1.78 (methylglyoxal reductase (NADH))

The same reaction in each source database:
- BiGG ALCD22_L (Alcohol dehydrogenase (L-lactaldehyde)): H+ + Methylglyoxal + Nicotinamide adenine dinucleotide - reduced = L-Lactaldehyde + Nicotinamide adenine dinucleotide
- KEGG R10715: (S)-Lactaldehyde + NAD+ <=> Methylglyoxal + NADH + H+
- ModelSEED rxn15341 (Lactaldehyde:NAD+ 1-oxidoreductase; R02531): NAD + L-Lactaldehyde = NADH + H+ + 2-Oxopropanal
- VMH ALCD22_L: Nicotinamide adenine dinucleotide + (S)-lactaldehyde => h + Nicotinamide adenine dinucleotide - reduced + methylglyoxal
